# prostamide/prostaglandin F2alpha synthase
EC 1.11.1.20
Class: Oxidoreductases > Acting on a peroxide as acceptor > Peroxidases
Systematic name: thioredoxin:(5Z,9alpha,11alpha,13E,15S)-9,11-epidioxy-15-hydroxy-prosta-5,13-dienoate oxidoreductase
Also called: prostamide/PGF synthase; prostamide F synthase; prostamide/prostaglandin F synthase; tPGF synthase

Reaction
* thioredoxin + (5Z,9alpha,11alpha,13E,15S)-9,11-epidioxy-15-hydroxy-prosta-5,13-dienoate = thioredoxin disulfide + (5Z,9alpha,11alpha,13E,15S)-9,11,15-trihydroxyprosta-5,13-dienoate

Reactions in KEGG
* Thioredoxin + Prostaglandin H2 <=> Thioredoxin disulfide + Prostaglandin F2alpha (R09506)

Substrates
* thioredoxin; (5Z,9alpha,11alpha,13E,15S)-9,11-epidioxy-15-hydroxy-prosta-5,13-dienoate

Products
* thioredoxin disulfide; (5Z,9alpha,11alpha,13E,15S)-9,11,15-trihydroxyprosta-5,13-dienoate

Pathways
* Arachidonic acid metabolism (map00590)
* Metabolic pathways (map01100)

Comment
* The enzyme contains a thioredoxin-type disulfide as a catalytic group. Prostamide H2 and prostaglandin H2 are the best substrates; the latter is converted to prostaglandin F2alpha. The enzyme also reduces tert-butyl hydroperoxide, cumene hydroperoxide and H2O2, but not prostaglandin D2 or prostaglandin E2.

Orthologs
* prostamide/prostaglandin F2alpha synthase (PRXL2B, FAM213B, K15717): human PRXL2B

History
* EC 1.11.1.20 created 2011

References
* Moriuchi H et al. Molecular characterization of a novel type of prostamide/prostaglandin F synthase, belonging to the thioredoxin-like superfamily. J Biol Chem 283:792-801 (2008) PMID:18006499
* Yoshikawa K et al. Preferential localization of prostamide/prostaglandin F synthase in myelin sheaths of the central nervous system. Brain Res 1367:22-32 (2011) PMID:20950588
